Computed Reaction Energy Profile (ΔG in kcal mol–1) for the Pathway through the Lowest-Energy Intramolecular Michael Addition Transition Structure Leading to the Morphan Core Computed at COSMO(DCM)-ZORA-M06-2X/TZ2P//COSMO(DCM)-ZORA-BLYP-D3(BJ)/DZP
A New Organocatalytic Desymmetrization Reaction Enables the Enantioselective Total Synthesis of Madangamine E. Shinya Shiomi, et al. J Am Chem Soc. 2022 Jan 26;144(3):1407-1415. PMC8796237, S3

Possible Homo sapiens genes, matched automatically to the figure's text: CAT, CRAT, GLYAT, WNT1, INTS1, FGF3, INTS2, PAX6, ELP4, NOTCH4, INTS3, WNT3, INTS4, MPG, PTPN5, CXCR1, AN, INTS5, INTS8, EIF3E, INTS6, INTS7
